PHM8 (SGD:S000000839)
Organism: Saccharomyces cerevisiae S288C
Type: Gene Ontology causal activity model

Annotated activities:
- PHM8 has lysophosphatidic acid phosphatase activity [direct assay, mutant phenotype: PMID 18234677]
- PHM8 acts in triglyceride homeostasis [mutant phenotype: PMID 26979516]
- PHM8 acts in response to carbon starvation [mutant phenotype: PMID 23670538]
- PHM8 acts in cellular response to phosphate starvation [mutant phenotype: PMID 18234677]
- PHM8 acts in nucleotide catabolic process [mutant phenotype: PMID 23670538]
- PHM8 has nucleotidase activity; primary input nicotinamide mononucleotide; primary output N-ribosylnicotinamide [direct assay, mutant phenotype: PMID 41999890]
- PHM8 has nucleotidase activity [direct assay: PMID 23670538]
Other statements:
- PHM8 (located in cytoplasm) [high throughput direct assay: PMID 14562095]
- PHM8 (located in nucleus) [high throughput direct assay: PMID 14562095]